chromatin
Organism: Homo sapiens
Source: HumanCellMap, localization

Members (684):
AASDH, ACTL6A, ADNP, ADNP2, AFF4, ALKBH5, ALYREF, ANKRD11, ANP32E, API5, ARID1A, ARID1B, ARID2, ARID3A, ARID3B, ARID4B, ARID5B, ARK2N, ARNT, ASF1A, ASF1B, ASH2L, ATAD2, ATAD5, ATF7IP, ATRX, AURKB, BACC1, BANF1, BAP1, BAZ1A, BAZ1B, BAZ2A, BBX, BCL11A, BCL7C, BCOR, BCORL1, BDP1, BEND3, BICRA, BLM, BOD1L1, BPTF, BRCA1, BRD1, BRD2, BRD3, BRD4, BRD7
BRD8, BRIP1, BRPF1, BRPF3, BTAF1, BUD31, C19orf47, C1orf174, C1orf52, C9orf78, CABIN1, CACUL1, CASZ1, CBX1, CBX2, CBX3, CBX5, CBX8, CCDC12, CCDC71L, CCDC86, CCNT1, CDAN1, CDC73, CDCA2, CDCA5, CDCA8, CDK11B, CDK2, CDK9, CDKN2AIP, CDYL, CENPC, CENPI, CENPQ, CENPT, CENPU, CENPV, CFDP1, CHAF1A, CHAF1B, CHAMP1, CHD1, CHD3, CHD4, CHD6, CHD7, CHD8, CHTOP, CIC
CIZ1, CLP1, CMAS, CMTR1, CPSF6, CREBBP, CSNK2A2, CSNK2B, CTCF, CTDP1, CTDSPL2, CTR9, CUL3, CUL4A, CWC27, CWF19L1, CXXC1, DACH1, DAXX, DDX10, DDX21, DDX49, DDX50, DDX52, DDX55, DDX56, DEK, DGCR8, DHX37, DMAP1, DNAAF5, DNAJC17, DNAJC8, DNAJC9, DNMT1, DNMT3A, DNTTIP2, DPY30, DR1, DROSHA, DSN1, E2F6, EED, EHMT1, EHMT2, ELF1, ELF2, ELOA, EMSY, EP400
ERCC1, ERCC4, ERCC5, ERCC6, ERICH1, ESS2, EXOSC10, EXOSC3, EXOSC6, EXOSC8, EXOSC9, EYA3, EZH2, FAM50A, FAM76B, FANCI, FEN1, FLYWCH2, FOLH1B, FOXC1, FOXK2, FRG1, FTO, GABPA, GATAD2A, GATAD2B, GLYR1, GMEB2, GNL2, GNL3, GPALPP1, GPATCH11, GPATCH4, GPKOW, GPN1, GTF2B, GTF2E1, GTF2E2, GTF2F1, GTF2F2, GTF2I, GTF3C1, GTF3C2, GTF3C3, GTF3C4, GTF3C5, H1-0, H2AC18, H2AC21, H2AX
H2AZ1, H2BC17, H2BC18, H4C4, HAT1, HCFC1, HCFC2, HDAC1, HDAC2, HDGF, HDGFL2, HELLS, HIRA, HIRIP3, HIVEP1, HJURP, HLTF, HMG20A, HMGA1, HMGA2, HMGB1, HMGB2, HMGB3, HMGN1, HMGXB4, HOXD13, HP1BP3, HTATSF1, ICE2, ILKAP, INCENP, INTS1, INTS12, INTS3, INTS4, INTS6, INTS9, IPMK, IPO9, IWS1, JMJD1C, JUN, KANSL3, KAT6A, KAT7, KAT8, KBTBD6, KBTBD7, KDM1A, KDM2A
KDM2B, KDM3A, KDM3B, KDM5C, KDM6A, KIAA1143, KIF18B, KIF20A, KIF20B, KIF22, KIF23, KIF4A, KIFC1, KMT2A, KMT2B, KMT2C, KMT2D, KNOP1, KPNA4, L3MBTL2, L3MBTL3, LAS1L, LCOR, LEO1, LIG1, LIG3, LIN54, LIN9, LRIF1, LRWD1, MACROH2A1, MACROH2A2, MASTL, MAZ, MBD1, MBD2, MBD3, MBD4, MBIP, MCM4, MDC1, MECOM, MECP2, MED1, MED26, MED27, MEF2D, METTL3, MGA, MIDEAS
MKI67, MLH1, MLLT1, MLLT6, MMS22L, MNAT1, MORC2, MORC3, MPHOSPH6, MPHOSPH8, MPND, MRGBP, MSANTD2, MSH2, MSH3, MSH6, MSL1, MSL3, MTA1, MTA2, MTA3, MTF2, MTREX, MYBBP1A, MYBL2, MYSM1, NACC1, NASP, NAT10, NBN, NCBP1, NCBP3, NCOA2, NCOA6, NCOR1, NELFA, NELFE, NFATC2IP, NFIA, NFIB, NFIC, NFRKB, NIPBL, NME5, NMNAT1, NOL9, NOSIP, NPAT, NR2C1, NR2C2
NSD1, NSD2, NSD3, NSL1, NUCKS1, NUMA1, NUP50, NUSAP1, NVL, OGT, ORC2, ORC3, ORC5, PABIR2, PAF1, PAPOLA, PARG, PARP1, PAXIP1, PBRM1, PCF11, PCIF1, PCYT1A, PDCD4, PDS5A, PDS5B, PGD, PHC1, PHC2, PHC3, PHF10, PHF14, PHF2, PHF8, PHIP, PIAS1, PIAS2, PIAS4, PINX1, PMS1, PMS2, POGK, POGZ, POLA1, POLA2, POLD1, POLD3, POLDIP3, POLR2A, POLR2B
POLR2J3, POLR3B, POLR3C, POP1, POU2F1, PPHLN1, PPIL1, PPIL2, PPIL4, PPM1G, PPP1CA, PPP1CB, PPP1CC, PPP1R10, PPP4R3A, PQBP1, PRDM15, PRIM2, PRPF19, PRPF3, PRPF31, PRPF4, PRPF40A, PRR14, PRR14L, PSIP1, PSME3, PSME3IP1, PUF60, PUS7, PWWP2A, QSER1, RACGAP1, RAD18, RAD21, RAD23A, RAD51AP1, RAE1, RAI1, RB1, RBAK, RBBP4, RBBP5, RBBP7, RBM10, RCOR1, RCOR3, RECQL, REXO4, RFC1
RFC2, RFC4, RFC5, RFX1, RFX5, RIF1, RING1, RIOX2, RLF, RNASEH2B, RNF113A, RNF169, RNF2, RNF20, RNF40, RNF8, RNGTT, RPA1, RPA2, RPA3, RPAP1, RPAP2, RPLP0, RPP40, RPRD1B, RPS27L, RPS6KA5, RPUSD2, RRP15, RSBN1, RSBN1L, RSF1, RTF1, SAFB, SAFB2, SAP130, SAP18, SARNP, SART3, SBNO1, SCAF11, SCAF4, SCAF8, SCML2, SDE2, SENP6, SENP7, SETD1A, SETD1B, SETDB1
SETX, SF3A1, SF3A3, SF3B3, SGF29, SHPRH, SIN3A, SIX4, SLC4A1AP, SLF2, SLFN11, SLU7, SLX9, SMAP, SMARCA1, SMARCA5, SMARCAD1, SMARCC1, SMARCC2, SMARCE1, SMCHD1, SMNDC1, SNRPG, SOD1, SPAG7, SPEN, SRBD1, SRCAP, SRSF10, SRSF2, SRSF4, SRSF7, SSB, SSRP1, STAG1, STAG2, STEEP1, SUB1, SUGP1, SUGP2, SUPT16H, SUPT3H, SUPT5H, SUPT6H, SUPT7L, SUV39H2, SUZ12, TADA3, TAF1, TAF2
TAF3, TAF4, TAF5L, TAF6, TAF6L, TAF9B, TALDO1, TBL1XR1, TCF20, TCOF1, TDP1, TERF2, TEX10, TFAP2A, THOC1, TKT, TLK1, TLK2, TONSL, TOP1, TOP2A, TOP2B, TOPBP1, TP53BP1, TPX2, TRIM24, TRIM28, TRIM33, TRIP12, TRIR, TRMT6, TSEN34, TSHZ3, UBA2, UBN1, UBN2, UBR7, UBTF, UBXN7, UHRF1, UIMC1, UNG, URB1, URI1, USP28, USP3, USP48, USP7, UVSSA, VPS35
VPS72, VRK1, WAPL, WBP11, WDHD1, WDR36, WDR70, WDR82, WIZ, WRNIP1, XPC, XRCC1, XRCC4, XRCC5, XRCC6, YBX3, YEATS4, YY1, ZBTB10, ZBTB21, ZBTB9, ZC3H11A, ZC3H4, ZC3HC1, ZEB1, ZFP1, ZFP30, ZFP82, ZFP91, ZHX3, ZKSCAN4, ZMAT2, ZMYM1, ZMYM2, ZMYM3, ZMYM4, ZMYM6, ZMYND8, ZNF131, ZNF136, ZNF146, ZNF148, ZNF174, ZNF184, ZNF226, ZNF227, ZNF24, ZNF250, ZNF280C, ZNF280D
ZNF281, ZNF292, ZNF33A, ZNF354A, ZNF362, ZNF384, ZNF462, ZNF483, ZNF512, ZNF512B, ZNF518B, ZNF536, ZNF566, ZNF567, ZNF568, ZNF570, ZNF592, ZNF607, ZNF609, ZNF615, ZNF629, ZNF644, ZNF646, ZNF687, ZNF711, ZNF776, ZNF780A, ZNF8, ZNF829, ZNF850, ZNF91, ZSCAN18, ZSCAN21, ZZZ3